# Lipogenesis
Type: phenotype
Organism: Homo sapiens
Identifier: SIGNOR-PH30

Curated causal relations that act on it:
1. FASN (Fatty acid synthase) up-regulates Lipogenesis (phenotype) (indirect).
  Evidence (PMID 20373869; Homo sapiens): Fatty acid synthase (FASN) is a key enzyme involved in neoplastic lipogenesis
2. SREBF1 (Sterol regulatory element-binding protein 1) up-regulates Lipogenesis (phenotype) (indirect).
  Evidence (PMID 15589694; Mus musculus): In vivo studies using transgenic and knockout mice suggest that SREBP-1c is involved in FA synthesis and insulin induced glucose metabolism (particularly in lipogenesis),